Pathway figure: CircRNAs work as translational templates to contribute to the proliferation and progression of GC
Paper: Emerging roles of circular RNAs in tumorigenesis, progression, and treatment of gastric cancer. Qiang Ma, et al. J Transl Med. 2024;22(NA). PMC10897999, F3
Automatic matches of the figure's words to Homo sapiens gene names (unchecked): APC, MTOR, MAPK1, PARP1, RBX1, PRDX2, SET

Caption: CircRNAs work as translational templates to contribute to the proliferation and progression of GC. A. CircCOL6A3_030 encodes a 198-amino-acid peptide that promotes the metastasis of GC through currently unknown mechanisms. B. CircAXIN1 produces a 295-amino-acid peptide that interacts with APC to activate the Wnt/β-catenin pathway, ultimately promoting the proliferation of GC. C. CircGSPT1 gets translated into a 283-amino-acids-long peptide that interacts with the vimentin/beclin1/14-3-3 complex, inhibiting the PI3K/AKT/mTOR signaling pathway and suppressing the proliferation and metastasis of GC. D. Hsa_circ_0004872 (circMAPK1) encodes a 109-amino-acid peptide that interacts with MEK1 to inhibit MAPK1 expression, thereby inhibiting the proliferation and metastasis of GC. E. A 529-amino-acid peptide is translated from circDIDO1, which interacts with PARP1 and decrease PARP1 activity. Moreover, circDIDO1 bind to both RBX1 and PRDX2 to promote the degradation of PRDX2. This process finally inhibits the proliferation and metastasis and promotes the apoptosis of GC. F. Hsa_circ_0069982 (circMTHFD2L) encodes a 248-amino-acid peptide that disrupts the interaction between SET and PP2A, which attenuates the phosphorylation of AKT, ERK, and P65 and thus, inhibits the proliferation and metastasis of GC
